Text mining of the figure suggests these Homo sapiens genes: MT-ND4, MT-ND6, MT-ND1, MT-ND3, MT-CO2, FGL2, MT-ATP6, MT-ND4L, MT-ND5, LUM, MT-CYB, MT-CO1, MT-ATP8, ANXA2, S100A10

Caption: Co-expression analysis of genes overexpressed in Puławska pigs, characterized by high feed conversion values. (A) The gene network after Cytoscape using a CytoHubba plugin analysis with the top five nodes ranked by the Maximal Clique Centrality (MCC) test. (B) The gene co-expression network predicted by STRING, indicating the pathway involvement. Legend: , , respiratory electron transport, ATP synthesis by chemiosmotic coupling, and heat production by the uncoupling proteins (Reactome pathway SSC-163200), thermogenesis (ssc04714), and the ATP metabolic process (GO:0046034).
Paper: The Pituitary Transcriptional Response Related to Feed Conversion in Pigs. Katarzyna Piórkowska, et al. Genes (Basel). 2019 Sep;10(9):712. PMC6771146, Figure 4
Pathway figure: Co-expression analysis of genes overexpressed in Puławska pigs, characterized by high feed conversion values
